Text mining of the figure suggests these Homo sapiens genes: CDKN3, NAPSA, RELA, SYT1, GORASP1, WNK1, SGK1, NFKB1, NFKBIA

Caption: Schematic diagram of the mechanism of SGK1 in promoting the malignant behavior and lessening the cisplatin sensitivity of gastric cancer cells.
Paper: Knockdown of Serum- and Glucocorticoid-Regulated Kinase 1 Enhances Cisplatin Sensitivity of Gastric Cancer Through Suppressing the Nuclear Factor Kappa-B Signaling Pathway. Jishui Zhang, et al. Balkan Med J. 2021 Nov;38(6):331-340. PMC8880965, F6
Pathway figure: Knockdown of Serum- and Glucocorticoid-Regulated Kinase 1 Enhances Cisplatin Sensitivity of Gastric Cancer Through Suppressing the Nuclear Factor Kappa-B Signaling Pathway
